Organism: Mus musculus
Assembly: Heterotrimer.

Components:
1. Lamb1 (Laminin subunit beta-1, UniProt P02469), 1 copy
2. Lama2 (Laminin subunit alpha-2, UniProt Q60675), 1 copy
3. Lamc3 (Laminin subunit gamma-3, UniProt Q9R0B6), 1 copy

Evidence: biological system reconstruction evidence based on inference from background scientific knowledge used in manual assertion (ECO:0005547)
References: PMID 17453709

Complex: Laminin-213 complex
Complex Portal accession: CPX-3018
Also called: LM-211; Laminin-12 complex

Major component of basment membranes which binds to cells via a high affinity, cell-surface receptor. Role in the attachment, migration and organization of cells into tissues during embryonic development by interacting with other extracellular matrix components. Promotes basement membrane assembly and peripheral myelinogenesis.

Properties: Complex glycoprotein, consisting of three different polypeptide chains (alpha, beta, gamma), which are bound to each other by disulfide bonds into a cross-shaped molecule comprising one long and three short arms with globules at each end.

Gene Ontology: laminin-12 complex (GO:0043261); regulation of cell migration (GO:0030334); regulation of embryonic development (GO:0045995); regulation of cell adhesion (GO:0030155); extracellular matrix structural constituent (GO:0005201)